Reaction: beta-L-Arabinoside (MNXM10812) + H2O (WATER) = Alcohol (MNXM730847) + alpha-L-arabinofuranose (MNXM735718)
Not balanced or not checked.

The same reaction in each source database:
- ModelSEED: H2O + beta-L-Arabinoside = Alcohol + alpha-L-Arabinose

Names: beta-L-Arabinoside arabinohydrolase; R01760; non-reducing end beta-L-arabinopyranosidase
EC numbers: 3.2.1.88 (non-reducing end beta-L-arabinopyranosidase)
Source identifiers: ModelSEED rxn15243
MetaNetX MNXR173237
